Anaplerotic Reactions in Yersinia pestis CO92
Subsystem of iPC815, a genome-scale metabolic model of Yersinia pestis CO92. It holds 8 reactions and 8 genes.

1. Isocitrate lyase, EC 4.1.3.1
   Isocitrate => Glyoxylate + Succinate  (cytosol)
   Genes: aceA [YPO3725]

2. Malate synthase, EC 2.3.3.9
   Acetyl-CoA + Glyoxylate + H2O => Coenzyme A + H+ + L-Malate  (cytosol)
   Genes: aceB [YPO3726]

3. Malic enzyme (NAD), EC 1.1.1.38, 1.1.1.39
   L-Malate + Nicotinamide adenine dinucleotide => CO2 + Nicotinamide adenine dinucleotide - reduced + Pyruvate  (cytosol)
   Genes: YPO_RS08535 [YPO1511]

4. Malic enzyme (NADP), EC 1.1.1.40
   L-Malate + Nicotinamide adenine dinucleotide phosphate => CO2 + Nicotinamide adenine dinucleotide phosphate - reduced + Pyruvate  (cytosol)
   Genes: maeB [YPO3034]

5. Inorganic diphosphatase, EC 3.6.1.1
   H2O + Diphosphate => H+ + 2 Phosphate  (cytosol)
   Genes: ppa [YPO3521] or surE [YPO3358]

6. Inorganic triphosphatase, EC 3.6.1.25
   H2O + Inorganic triphosphate => H+ + Phosphate + Diphosphate  (cytosol)
   Genes: surE [YPO3358]

7. Phosphoenolpyruvate carboxylase, EC 4.1.1.31
   CO2 + H2O + Phosphoenolpyruvate => H+ + Oxaloacetate + Phosphate  (cytosol)
   Genes: ppc [YPO3929]

8. Phosphoenolpyruvate carboxykinase, EC 4.1.1.49
   ATP + Oxaloacetate => ADP + CO2 + Phosphoenolpyruvate  (cytosol)
   Genes: pckA [YPO0138]